Cfh PMID:20813971
Organism: Mus musculus
Type: Gene Ontology causal activity model
Gene products: Cfh

Activities:
1. activity of Cfh [mutant phenotype: PMID 20813971]
   is causally upstream of or within activation of membrane attack complex [mutant phenotype: PMID 20813971] (retinal pigmented epithelium (RPE)-choroid sclera)